Pathway figure: Signaling pathways activated in cord blood-derived CD34pos hematopoietic progenitor cells (upper panel) and in erythroblasts at day 6 of differentiation (erythroblasts, lower panel)
Paper: Concise Review: Stem Cell-Derived Erythrocytes as Upcoming Players in Blood Transfusion. Ann Zeuner, et al. Stem Cells. ;30(8):1587-1596. PMC3697769, Figure 2
Text mining of the figure suggests these Homo sapiens genes: NOTCH1, SET, JAK1, DEPTOR, MTOR, BAD, FOXO1, CRKL, SHE, GAB1, CCNB1, CCND1

Caption: Signaling pathways activated in cord blood-derived CD34pos hematopoietic progenitor cells (upper panel) and in erythroblasts at day 6 of differentiation (erythroblasts, lower panel). Selected statistically significant proteins are shown. Phosphorylated and total proteins were distinguished as hyperphosphorylated/-expressed (red) and hypophosphorylated/-expressed (green). The shape of the phosphorylations symbols differs for activating (circle) and inhibitory (triangle) phosphorylations. Signaling pathway representation was made with PathVisio v2.0. Nonparametric statistical analysis (Wilcoxon rank sum test) was performed with Jump v5.1 (SAS Institute, Cary, NC) using endpoints relative intensity values. For Wilcoxon analysis, all significant levels were set at p < .05 (for technical details see []).
